Candidate Homo sapiens genes, from OCR of the figure and alias matching: HSF4, HSPBP1, CALML3, IRAK3, CRYAA

Caption: Gene ontology enrichment analysis of human orthologs to Arabidopsis peroxisome-dependent genes. Network analysis were performed using Genemania and NetworkAnalyst 3.0 and resulting networks were submitted to enrichment analysis using GO annotation and pathway databases supported by NetworkAnalyst. Cluster 1 showed peroxidase activity including: PRDX5, PRDX1, PRDX2 and PRDX6, and Cluster 2 showed antioxidant activity, including HSPB1.
Paper: Gene network downstream plant stress response modulated by peroxisomal H2O2. Laura C. Terrón-Camero, et al. Front Plant Sci. 2022;13:930721. PMC9445673, F8
Pathway figure: Gene network downstream plant stress response modulated by peroxisomal H2O2
